Reaction: 1-16:0-2-lysophosphatidylcholine (MNXM1091649) + (4Z,7Z,10Z,13Z,16Z,19Z)-docosahexaenoyl-CoA (MNXM1104405) = Phosphatidylcholine(16:0/22:6(4Z,7Z,10Z,13Z,16Z,19Z)) (MNXM1093731) + CoA (MNXM727276)
Not balanced or not checked.

The same reaction in each source database:
- BiGG: Coenzyme A + Phosphatidylcholine(16:0/22:6(4Z,7Z,10Z,13Z,16Z,19Z)) = Cervonyl coenzyme A + 1-16:0-2-lysophosphatidylcholine

Names: 2-lysophosphatidylcholine O-acyl transferase (16:0/22:6(4Z,7Z,10Z,13Z,16Z,19Z))

Source identifiers: BiGG LPCAT_PALM_DHA_sn2_c
MetaNetX MNXR159316
